ZNF300 (zinc finger protein 300)
Homo sapiens, CollecTRI2

Regulator class: DNA-binding transcription factor
Content: signed links from curated resources and from text mining of abstracts (ExTRI2); counts in brackets are statements of an increase or a decrease

Activated targets (11):
- CDK1 (cyclin dependent kinase 1): ExTRI2 (2 up, 0 down); PMID 33078469
- CXCL8 (C-X-C motif chemokine ligand 8): ExTRI2, TRRUST (2 up, 0 down); PMID 21777376
- GYPA (glycophorin A (MNS blood group)): ExTRI2; PMID 25485965
- HBG1 (hemoglobin subunit gamma 1): ExTRI2; PMID 25485965
- IL2RB (interleukin 2 receptor subunit beta): ExTRI2, GOA (5 up, 0 down); PMID 20585888, 18350257
- IL6 (interleukin 6): ExTRI2, TRRUST (2 up, 0 down); PMID 21777376
- ITGA2B (integrin subunit alpha 2b): ExTRI2; PMID 29070140
- ITGB3 (integrin subunit beta 3): ExTRI2 (2 up, 0 down); PMID 29070140, 25485965
- MYC (MYC proto-oncogene, bHLH transcription factor): ExTRI2, TRRUST (3 up, 0 down); PMID 21777376, 35938968
- SNHG12 (small nucleolar RNA host gene 12): ExTRI2; PMID 35938968
- VDR (vitamin D receptor): ExTRI2; PMID 23362234

Repressed targets (7):
- CDKN1A (cyclin dependent kinase inhibitor 1A): ExTRI2, TRRUST (0 up, 3 down); PMID 21777376, 27105517
- CDKN1B (cyclin dependent kinase inhibitor 1B): ExTRI2, TRRUST (0 up, 2 down); PMID 21777376
- DCTN6 (dynactin subunit 6): ExTRI2; PMID 21777376
- ENO3 (enolase 3): ExTRI2; PMID 9417107
- MYT1 (myelin transcription factor 1): ExTRI2 (0 up, 2 down); PMID 33078469
- TP53 (tumor protein p53): ExTRI2; PMID 27105517
- WEE1 (WEE1 G2 checkpoint kinase): ExTRI2 (0 up, 2 down); PMID 33078469

Targets with no sign in the literature, given a positive sign by the database's default rules (6):
- AURKA (aurora kinase A): ExTRI2; PMID 33078469
- BORA (BORA aurora kinase A activator): ExTRI2; PMID 33078469
- EGR1 (early growth response 1): ExTRI2; PMID 20585888
- FGF18 (fibroblast growth factor 18): ExTRI2; PMID 17488195
- PPARA (peroxisome proliferator activated receptor alpha): ExTRI2; PMID 30568000
- ZNF639 (zinc finger protein 639): ExTRI2; PMID 14522885
